Protein lipoylation via endogenous pathway in Picea sitchensis (Sitka spruce) (Pinus sitchensis)

Class: Protein modification

Sub-pathway: protein N(6)-(lipoyl)lysine from octanoyl-[acyl-carrier-protein]
Step 2 of 2: Lipoyl synthase, mitochondrial, gene LIP1, UniProt A9NNH7, EC 2.8.1.8
  [[Fe-S] cluster scaffold protein carrying a second [4Fe-4S](2+) cluster] + N(6)-octanoyl-L-lysyl-[protein] + 2 oxidized [2Fe-2S]-[ferredoxin] + 2 S-adenosyl-L-methionine + 4 H(+) = [[Fe-S] cluster scaffold protein] + N(6)-[(R)-dihydrolipoyl]-L-lysyl-[protein] + 4 Fe(3+) + 2 hydrogen sulfide + 2 5'-deoxyadenosine + 2 L-methionine + 2 reduced [2Fe-2S]-[ferredoxin] [RHEA:16585]
  Cofactors: [4Fe-4S] cluster
  Location: Mitochondrion
  Function: Catalyzes the radical-mediated insertion of two sulfur atoms into the C-6 and C-8 positions of the octanoyl moiety bound to the lipoyl domains of lipoate-dependent enzymes, thereby converting the octanoylated domains into lipoylated derivatives.
  Evidence for the pathway: by sequence model
